Kinetic measurements of one enzymatic reaction
Aspergillus fumigatus: With oxygen as acceptor (EC 1.5.3), fsqB (Q4WD43). Source: Oxidative cyclization of N-methyl-dopa by a fungal flavoenzyme of the amine oxidase family (PMID 30194285).
  forward direction; cofactor FAD; recombinant; 25 °C; Km(N-Methyldopa) 0.00016 ± 1e-05 M, kcat 8.5 ± 0.1 s^-1, kcat/Km(N-Methyldopa) 5.3e+04 ± 4000 M^-1 s^-1, concentration(unknown compound) 1e-05 M, concentration(N-Methyldopa) 0 to 0.005 M

Reaction: O2 + N-Methyldopa <-> H2O2 + 7,8-Dihydroxy-1,2,3,4-tetrahydroisoquinoline-3-carboxylate (SABIO-RK)